EC 1.1.1.30: 3-hydroxybutyrate dehydrogenase

Reaction catalysed:
- (R)-3-hydroxybutanoate + NAD(+) = acetoacetate + NADH + H(+)
Other names: D-beta-hydroxybutyrate dehydrogenase
Comments:
- Also oxidizes other 3-hydroxymonocarboxylic acids.
Class: Oxidoreductases (EC 1.-.-.-) > Acting on the CH-OH group of donors (EC 1.1.-.-) > With NAD(+) or NADP(+) as acceptor (EC 1.1.1.-)
Rhea reactions: (R)-3-hydroxybutanoate + NAD(+) = acetoacetate + NADH + H(+) (RHEA:20521)
Pathways recorded on its proteins:
- Amino-acid metabolism (7)
- Siderophore biosynthesis (7)

Swiss-Prot proteins (15 in 11 organisms):
- Aquarana catesbeiana (American bullfrog) (Rana catesbeiana): bdh2 (C1C4R8)
- Bos taurus (Bovine): BDH1 (Q02337), BDH2 (Q3T046)
- Cupriavidus necator (strain ATCC 17699 / DSM 428 / KCTC 22496 / NCIMB 10442 / H16 / Stanier 337) (Ralstonia eutropha): hbdH1 (Q9X6U2)
- Danio rerio (Zebrafish) (Brachydanio rerio): bdh2 (Q561X9)
- Gallus gallus (Chicken): BDH1 (Q5ZJZ5)
- Homo sapiens (Human): BDH1 (Q02338), BDH2 (Q9BUT1)
- Mesocricetus auratus (Golden hamster): BDH1 (P86198)
- Mus musculus (Mouse): Bdh1 (Q80XN0), Bdh2 (Q8JZV9)
- Rattus norvegicus (Rat): Bdh1 (P29147), Bdh2 (D4A1J4)
- Rhizobium meliloti (strain 1021) (Ensifer meliloti) (Sinorhizobium meliloti): bdhA (O86034)
- Xenopus laevis (African clawed frog): bdh2 (Q3KPT7)
